Reaction: S-adenosyl-L-homocysteine + H(+) + (+)-alpha-tocopherol = S-adenosyl-L-methionine + beta-tocopherol
Mass and charge balanced.

The same reaction in each source database:
- BiGG: S-Adenosyl-L-homocysteine + Alpha-Tocopherol + H+ = S-Adenosyl-L-methionine + Beta-Tocopherol
- ModelSEED: S-Adenosyl-L-methionine + beta-Tocopherol = S-Adenosyl-homocysteine + H+ + Vitamin E

Names: Beta-tocopherol methyltransferase; beta-tocopherol methyltransferase; R_TMTB

Source identifiers: BiGG TMTB, ModelSEED rxn34613
MetaNetX MNXR188924
